Pathway figure: Endothelial Dysfunction Induced by Extracellular Neutrophil Traps Plays Important Role in the Occurrence and Treatment of Extracellular Neutrophil Traps-Related Disease
Paper: Endothelial Dysfunction Induced by Extracellular Neutrophil Traps Plays Important Role in the Occurrence and Treatment of Extracellular Neutrophil Traps-Related Disease. Shuyang Yu, et al. Int J Mol Sci. 2022 May;23(10):5626. PMC9147606, F3
Text mining of the figure suggests these Homo sapiens genes: MPO, CTNNB1, CDH5, TF

Caption: The metalloproteinase-9 (MMP-9) (may together with MMP-25) released after the production of NETs will interact with ECs, causing ECs to produce MMP-2. MMP-2 and NE from NETs to attack the junction structures between ECs—VE-cadherin, E-cadherin and actin, resulting in damage to the physiological structure of ECs. Meanwhile, net-induced β-catenin nuclear translocation induces Endothelial-to-Mesenchymal Transition (EndoMT) in ECs, which can be exacerbated by impaired VE-cadherin. In addition, neutrophil elastase (NE) and myeloperoxidase (MPO) were released by NETosis to destroy tissue factor pathway inhibitor (TFPI). By inhibiting the decomposition of TF, the expression level of TF was increased, and the endothelium was damaged by increasing blood viscosity. MPO derived from NETs directly destruct ECs by breaking NO, oxidants (HOCI, HOSCN, and NO2) production and non-catalytic pathway. Moreover, Cathepsin G cleaves the pro-IL-1α precursor into interleukin-1α (IL-1α) and further acts on TF.
